Curated chemical-gene interactions, Comparative Toxicogenomics Database
Organism: Rattus norvegicus

The compound results in decreased expression of mRNA:
- Aadac, Aga, Aif1, Akr1c3, Alg13, Apoc2, Apool, Atp5f1e, Atp5me, Atp5mg, Atp5mk, Atp5pf, Bbox1, Bcap29, Bcas2, Bpgm, Btf3l4, C1d, C1galt1c1, C8h11orf71, C8h15orf61, Cbr4, Chchd1, Chchd7, Chrac1, Churc1, Ciao2a, Clec4a3, Cnih4, Commd6, Copg2, Coq10a, Coq3, Cox6c, Cox7a2, Cox7b, Crem, Cstb, Dmac1, Dnajc15, Dock11, Dpm3, Dpy30, Dtymk, Dynll1, Dynlt3, Eloc, Fcf1, Fmc1, Gmfg, Gng10, Gng5, Gtf2h5, H4c8, Higd1a, Hint3, Iftap, Isoc2b, Kgd4, Lage3, Lsm3, Lsm5, Lsm7, Magoh, Matr3, Mcee, Mcts1, Med21, Med28, Med31, Mettl5, Slc61a1, Mia3, Mkks, Mkrn1, Mmadhc, Mrpl1, Mrpl13, Mrpl14, Mrpl18, Mrpl20, Mrpl22, Mrpl23, Mrpl30, Mrpl32, Mrpl36, Mrpl40, Mrpl53, Mrps14, Mrps18c, Mrps24, Mrps33, Ms4a6b, Naa20, Ndufa1, Ndufa2, Ndufa6, Ndufa7, Ndufb6, Ndufc2, Ndufs4, Ndufs5, Nme3, Nphp1, Nr3c1, Nupr2, Pcna, Pdzd11, Pfdn1, Pfdn5, Pigp, Pin4, Polr1h, Polr2g, Ramac, Rap1a, Rbis, Rbm8a, Rbp1, RGD1311745, Rnf7, Rnls, Romo1, Rpa3, Rpl22l1, Rpl35a, Rpl36a, Rpl41, Rpl9, Rpp21, Rps15a, Rps21, Rps24, Rps25, Rps27, S100a10, Scd, Smim26, Snapin, Snrnp27, Snrpb2, Snrpd3, Snrpe, Snrpf, Snrpg, Srp14, Ss18l2, Stac3, Taf9, Tbca (PMID 24136188)
- Tceal8, Timm10, Timm8b, Tm2d1, Tmem126a, Tmem126b, Tmem128, Tmem203, Tmem238, Tmem256, Tmsb4x, Tp53i3, Trappc2l, Tspan6, Txndc17, Uchl3-ps1, Washc3, Yeats4 (PMID 24136188)

The compound binds to protein:
- Abcd2, Abhd10, Acox3, Acsl1, Acta2, Adprhl1, Ak2, Akr1c1, Akr1d1, Aldh18a1, Aldh1b1, Aldh3a2, Apmap, Apoa1, Apoe, Arf4, Arl1, Atad1, Atad3a, Atp1b3, Atp5f1b, Atp5f1c, Atp5me, Atp5mf, Atp5mg, Atp5po, Auh, Bcam, Bmper, Bms1, Cct7, Cisd1, Cltc, Comt, Copg1, Cox6c, Cse1l, Cyc1, Dctd, Ddost, Ddx18, Dhcr24, Dhcr7, Echs1, Fam162a, Fbll1, Fga, Gcdh, GDH, Glg1, Gpc3, H2az2, Hbb-b1, Hnrnph1, Hsd17b11, Hsd17b12, Hsd17b13, Hsd17b4, Ipo7, Itm2a, Jagn1, Lrrc59, Mgst1, Mtap, Nat10, Ndufa9, Nipsnap1, Nipsnap2, Nop56, P4ha1, Pc, Pcyt1a, Pigs, Plin2, Plin3, Prpf8, Prxl2a, Psmc5, Psme2, Ptrh2, Ran, Reep6, Rpl10a, Rpl15, Rpl18a, Rpl22, Rpl23, Rpl7a, Rpl7l1, Rps11, Rps14, Rps20, Rps27a, Scd, Sdha, Sdhb, Sec11c, Sec31a, Serbp1, Sf3b6, Sfxn1, Slc1a5, Slc25a1, Slc25a13, Slc25a4, Slc25a5, Slc25a5-ps11, Slc39a7, Srprb, Ssr1, Sult2a1, Sult2a6, Timm44, Tk2, Tmed10, Tmed4, Tmed9, Tnfaip8, Tomm20, Tomm40, Tomm7, Tubb6, Uqcrc2, Uqcrfs1, Vdac2, Vdac3, Vsnl1, Wfs1 (PMID 19783845)

The compound results in increased expression of mRNA:
- Aars1, Acat2, Acss2, Aldh1l1, Amfr, Atf5, Bltp1, C4b, C5, C8a, Ccnl2, Cfb, Cp, Crip2, Cyp1a2, Cyp51, Dap, Dhcr24, Ebp, F5, Hsdl2, Igfbp1, Kng1, Lbp, Masp1, Mvk, Nploc4, Pgm1, Pnpla2, Sc5d, Sik3, Stat3, Tfr2, Tnfrsf1a, Uvrag, Yars1, Znrf1 (PMID 24136188)

The compound results in decreased activity of protein:
- Comt (PMID 10064789)

Interactions in context:
- COMT protein results in increased methylation of the compound (PMID 12584150)
- the compound inhibits the reaction [[COMT protein results in increased methylation of Epinephrine] which results in increased abundance of Metanephrine] (PMID 8821542)
- [the compound results in decreased activity of COMT protein] promotes the reaction [Clozapine results in increased abundance of Dopamine] (PMID 15190105)
- [the compound results in decreased activity of COMT protein] which results in decreased abundance of Homovanillic Acid (PMID 15190105, 16012872)
- [the compound results in decreased activity of COMT protein] which results in increased abundance of 3,4-Dihydroxyphenylacetic Acid (PMID 15190105, 16012872)
- the compound inhibits the reaction [Tetrachlorodibenzodioxin results in increased activity of CYP1A1 protein] (PMID 18493746)
- the compound inhibits the reaction [Tetrachlorodibenzodioxin results in increased activity of CYP1A2 protein] (PMID 18493746)

Effects on cell and tissue processes:
- the compound results in increased positive regulation of cell size, in Liver, Hepatocytes (PMID 12180806)

Compound: Tolcapone (MeSH D000077867)
